OptFlux repository model Nmb_iTM560: Nitrogen metabolism
Organism: an organism that the file does not name
2 reactions and 3 genes.
The model file names no subsystems; reactions are grouped by the subsystem or pathway that their identifiers have in BiGG, VMH, KEGG or MetaCyc, so a group may be only a fragment of its pathway.

reaction | equation | compartment | EC | gene rule | PMID
NHFRBO: NADH:flavorubredoxin oxidoreductase | H+ + NADH + 2 Nitric oxide -> H2O + Nitrous oxide + NAD+ | cytosol | 1.7.1.14 | NMB1622 | -
NO2R: Ammonia:ferredoxin oxidoreductase | Nitric oxide + H2O + Ferricytochrome c <-> Nitrite + 2 H+ + Ferrocytochrome C | periplasm | 1.7.7.1 | NMB1623 and NMB1677 | -

Genes: NMB1622, NMB1623, NMB1677